hsp70.3 (ZFIN:ZDB-GENE-110713-1)
GO-CAM causal activity model. Organism: Danio rerio.

Annotated activities:
- hsp70.3 acts causally upstream of or within camera-type eye morphogenesis [PMID 15832949]